One lipid class (a kind of Ganglioside), from SwissLipids.
SMILES: O[C@H]1[C@H]([C@H](O[C@H]([C@@H]1O)O[C@@H]2[C@H](O[C@@H](OC[C@@H]([C@@H](*)O)NC(*)=O)[C@@H]([C@H]2O)O)CO)CO)O[C@H]3[C@@H]([C@H]([C@@H](O)[C@H](O3)CO[C@]4(O[C@]([C@@H]([C@H](C4)O)NC(C)=O)([C@@H]([C@H](O)CO)O)[H])C([O-])=O)O[C@H]5[C@@H]([C@@H](O)[C@H]([C@H](O5)CO)O)O)NC(C)=O

This is beta-D-galactosyl-(1->3)-[N-acetyl-alpha-neuraminosyl-(2->6)]-N-acetyl-beta-D-galactosaminyl-(1->4)-beta-D-galactosyl-(1->4)-beta-D-glucosyl-(11')-ceramide(1-).